4-(Cytidine 5-diphosphate)-2-C-methyl-D-Erythritol (cpd29965) in ModelSEED biochemistry

Formed in:
- CTP + 2-C-Metnyl-D-erythritol-4-phosphate <=> PPi + 4-(Cytidine 5-diphosphate)-2-C-methyl-D-Erythritol (rxn34018, EC 2.7.7.60)
Consumed in:
- ATP + 4-(Cytidine 5-diphosphate)-2-C-methyl-D-Erythritol <=> ADP + 2-Phospho-4-(Cytidine-5-diphosphate)-2-C-methyl-D-erythritol (rxn34019, EC 2.7.1.148)